Reaction: 1,2-Diacyl-sn-glycerol(14:0/16:0) (MNXM1091498) + UDP-alpha-D-6-sulfoquinovose (MNXM3379) = Sulfoquinovosyl diacylglycerol(14:0/16:0) (MNXM1094134) + UDP (MNXM1102128)
Not balanced or not checked.
Compounds:
- 1,2-Diacyl-sn-glycerol(14:0/16:0) (MNXM1091498; biggM:12dgr140160)
- UDP-alpha-D-6-sulfoquinovose (MNXM3379; chebi:60009), C15H21N2O19P2S, charge -3, SMILES O=C1C=CN([C@@H]2O[C@H](COP(=O)([O-])OP(=O)([O-])O[C@H]3O[C@H](CS(=O)(=O)[O-])[C@@H](O)[C@H](O)[C@H]3O)[C@@H](O)[C@H]2O)C(=O)N1
- Sulfoquinovosyl diacylglycerol(14:0/16:0) (MNXM1094134; biggM:sqdg140160)
- UDP (MNXM1102128; chebi:58223), C9H11N2O12P2, charge -3, SMILES O=C1C=CN([C@@H]2O[C@H](COP(=O)([O-])OP(=O)([O-])[O-])[C@@H](O)[C@H]2O)C(=O)N1

The same reaction in each source database:
- BiGG: H+ + UDP C9H11N2O12P2 + Sulfoquinovosyl diacylglycerol(14:0/16:0) = UDP-6-sulfoquinovose + 1,2-Diacyl-sn-glycerol(14:0/16:0)

Names: Sulfoquinovosyldiacylglycerol synthase(14:0/16:0)

Source identifiers: BiGG SQDGS_MYRS_PALM_h
MetaNetX MNXR162767
